7,8-dihydroneopterin triphosphate biosynthesis in Hyperthermus butylicus (strain DSM 5456 / JCM 9403 / PLM1-5)

Class: Cofactor biosynthesis

Sub-pathway: 7,8-dihydroneopterin triphosphate from GTP
Step 1 of 1: GTP cyclohydrolase 1, gene folE (Hbut_0868), UniProt A2BL58, EC 3.5.4.16
  GTP + H2O = 7,8-dihydroneopterin 3'-triphosphate + formate + H(+) [RHEA:17473]
  Evidence for the pathway: by sequence model
